# 4-diphosphocytidyl-2-C-methylerythritol synthase YgbP protein (ygbP, PA3633)

Organism: Pseudomonas aeruginosa PAO1
Location: Cytoplasmic
General function: cofactor biosynthetic process, isoprenoid biosynthetic process
Specific function: catalytic activity